Reaction: (9Z)-octadecenoate + phosphate = Octadecanoyl-phosphate (n-C18:1) + H2O
Not balanced or not checked.
Compounds:
- (9Z)-octadecenoate (MNXM1364393; chebi:30823), C18H33O2, charge -1, SMILES CCCCCCCC/C=C\CCCCCCCC(=O)[O-]
- phosphate (MNXM9; chebi:43474), HO4P, charge -2, SMILES [H]OP(=O)([O-])[O-]
- Octadecanoyl-phosphate (n-C18:1) (MNXM147529; biggM:ocdceap)
- H2O (WATER; mnx:WATER), H2O, charge 0, SMILES [H]O[H]

The same reaction in each source database:
- BiGG: 2 H+ + Octadecenoate (n-C18:1) + Phosphate = H2O H2O + Octadecanoyl-phosphate (n-C18:1)

Names: Acylphosphatase (C18:1)

Source identifiers: BiGG APH181
MetaNetX MNXR95882
